O-antigen chain-terminating bifunctional methyltransferase/kinase
KEGG ortholog K18827
Symbol: wbdD
EC: 2.1.1.-, 2.1.1.294, 2.7.1.181

Reactions catalysed:
* ATP + alpha-D-Man-(1->2)-alpha-D-Man-(1->2)-[alpha-D-Man-(1->3)-alpha-D-Man-(1->3)-alpha-D-Man-(1->2)-alpha-D-Man-(1->2)]n-alpha-D-Man-(1->3)-alpha-D-Man-(1->3)-alpha-D-Man-(1->3)-alpha-D-GlcNAc-diphospho-ditrans,octacis-undecaprenol <=> ADP + 3-O-Phospho-alpha-D-Man-(1->2)-alpha-D-Man-(1->2)-[alpha-D-Man-(1->3)-alpha-D-Man-(1->3)-alpha-D-Man-(1->2)-alpha-D-Man-(1->2)]n-alpha-D-Man-(1->3)-alpha-D-Man-(1->3)-alpha-D-Man-(1->3)-alpha-D-GlcNAc-diphospho-ditrans,octacis-undecaprenol (R10657)
* S-Adenosyl-L-methionine + 3-O-Phospho-alpha-D-Man-(1->2)-alpha-D-Man-(1->2)-[alpha-D-Man-(1->3)-alpha-D-Man-(1->3)-alpha-D-Man-(1->2)-alpha-D-Man-(1->2)]n-alpha-D-Man-(1->3)-alpha-D-Man-(1->3)-alpha-D-Man-(1->3)-alpha-D-GlcNAc-diphospho-ditrans,octacis-undecaprenol <=> S-Adenosyl-L-homocysteine + 3-O-Methylphospho-alpha-D-Man-(1->2)-alpha-D-Man-(1->2)-[alpha-D-Man-(1->3)-alpha-D-Man-(1->3)-alpha-D-Man-(1->2)-alpha-D-Man-(1->2)]n-alpha-D-Man-(1->3)-alpha-D-Man-(1->3)-alpha-D-Man-(1->3)-alpha-D-GlcNAc-diphospho-ditrans,octacis-undecaprenol (R10658)

Functional classification:
* KEGG Orthology (KO) > Brite Hierarchies > Protein families: metabolism > Lipopolysaccharide biosynthesis proteins
* Enzymes > 2. Transferases > 2.1  Transferring one-carbon groups > 2.1.1  Methyltransferases > 2.1.1.294  3-O-phospho-polymannosyl GlcNAc-diphospho-ditrans,octacis-undecaprenol 3-phospho-methyltransferase
* Enzymes > 2. Transferases > 2.7  Transferring phosphorus-containing groups > 2.7.1  Phosphotransferases with an alcohol group as acceptor > 2.7.1.181  polymannosyl GlcNAc-diphospho-ditrans,octacis-undecaprenol kinase
* Lipopolysaccharide biosynthesis proteins > O-antigen repeat unit

References:
* Clarke BR et al. Nonreducing terminal modifications determine the chain length of polymannose O antigens of Escherichia coli and couple chain termination to polymer export via an ATP-binding cassette transporter. J Biol Chem 279:35709-18 (2004) doi:10.1074/jbc.M404738200
* Clarke BR et al. In vitro reconstruction of the chain termination reaction in biosynthesis of the Escherichia coli O9a O-polysaccharide: the chain-length regulator, WbdD, catalyzes the addition of methyl phosphate to the non-reducing terminus of the growing glycan. J Biol Chem 286:41391-401 (2011) doi:10.1074/jbc.M111.295857
